# ZSCAN9 (zinc finger and SCAN domain containing 9)

Organism: Homo sapiens
Source: CollecTRI2
Regulator class: DNA-binding transcription factor
Content: signed links from curated resources and from text mining of abstracts (ExTRI2); counts in brackets are statements of an increase or a decrease

Targets with no sign in the literature, given a positive sign by the database's default rules (1):
- CDKN2A (cyclin dependent kinase inhibitor 2A): HTRI; PMID 19340300
